Category: gaba 7tm c
Organism: Homo sapiens
Source: HPMR, functional category of intercellular communication
Parent category: receptor

Members (2):
GABBR1, GABBR2